aminocyclitol acetyltransferase
KEGG ortholog K19313
Symbol: apmA
EC: 2.3.-.-

Functional classification
* KEGG Orthology (KO) > Brite Hierarchies > Protein families: signaling and cellular processes > Antimicrobial resistance genes
* Antimicrobial resistance genes > Gene variants > Aminoglycoside resistance genes > Other acetyltransferases

Cross-references
* COG: COG0110

References
* Kadlec K et al. Unusual small plasmids carrying the novel resistance genes dfrK or apmA isolated from methicillin-resistant or -susceptible staphylococci. J Antimicrob Chemother 67:2342-5 (2012) doi:10.1093/jac/dks235
